acetonitrile
Homo sapiens, Comparative Toxicogenomics Database, MeSH C032159

Acetonitrile results in decreased activity of protein:
- SULT1A1 (PMID 14570759)

Interactions in context:
- acetonitrile promotes the reaction [CYP2C9 protein results in increased hydroxylation of Tolbutamide] (PMID 10611138)
- acetonitrile inhibits the reaction [Cycloheximide results in increased degradation of CYP2E1 protein] (PMID 9143349)
- acetonitrile inhibits the reaction [SULT1A1 protein results in increased sulfation of 1-hydroxypyrene] (PMID 14570759)
- acetonitrile inhibits the reaction [SULT1A1 protein results in increased sulfation of 4-nitrophenol] (PMID 14570759)
- acetonitrile promotes the reaction [SULT1E1 protein results in increased sulfation of 1-hydroxypyrene] (PMID 14570759)
